Celsr3
Organism: Rattus norvegicus
Protein name: Cadherin EGF LAG seven-pass G-type receptor 3

Ligands in cell-cell communication lists:
1. Celsr3 (Cadherin EGF LAG seven-pass G-type receptor 3): listed by ConnectomeDB2025; PMID 17618280
2. Dag1: listed by ConnectomeDB2025; inferred from the human pair; PMID 30758284